One subsystem of iEC1372_W3110, a genome-scale metabolic model of Escherichia coli str. K-12 substr. W3110: 16 reactions and 15 genes.
The model file names no subsystems; reactions are grouped by the subsystem or pathway that their identifiers have in BiGG, VMH, KEGG or MetaCyc, so a group may be only a fragment of its pathway.

reaction | equation | compartment | EC | gene rule | PMID
Homoserine O-succinyltransferase | L-Homoserine + Succinyl-CoA => Coenzyme A + O-Succinyl-L-homoserine | cytosol | 2.3.1.46 | Y7U_RS20850 | -
O-succinylhomoserine lyase (L-cysteine) | L-Cysteine + O-Succinyl-L-homoserine => L-Cystathionine + H+ + Succinate | cytosol | 2.5.1.48 | Y7U_RS17345 | -
Cystathionine b-lyase | L-Cystathionine + H2O => L-Homocysteine + Ammonium + Pyruvate | cytosol | 4.4.1.8 | Y7U_RS08500 or Y7U_RS15600 | -
Methionine synthase | 5-Methyltetrahydrofolate + L-Homocysteine => H+ + L-Methionine + 5,6,7,8-Tetrahydrofolate | cytosol | 2.1.1.13 | metH or Y7U_RS17910 | -
Methionine oxidation (spontaneous) | Hydrogen peroxide + L-Methionine => H2O + L-Methionine Sulfoxide | cytosol | - | none (spontaneous) | -
L-methionine-S-oxide reductase | L-Methionine Sulfoxide + Reduced thioredoxin => H2O + L-Methionine + Oxidized thioredoxin | cytosol | 1.8.4.14, 1.8.4.13 | (Y7U_RS21950 and Y7U_RS13480) or (Y7U_RS21950 and trxA) or (Y7U_RS19390 and Y7U_RS13480) or (Y7U_RS19390 and trxA) | -
Methionine oxidation 2 (spontaneous) | Hydrogen peroxide + L-Methionine => H2O + L-methionine-R-sulfoxide | cytosol | - | none (spontaneous) | -
L-methionine-R-sulfoxide reductase | L-methionine-R-sulfoxide + Reduced thioredoxin => H2O + L-Methionine + Oxidized thioredoxin | cytosol | 1.8.4.14 | (Y7U_RS09320 and Y7U_RS13480) or (Y7U_RS09320 and trxA) | -
Methionine adenosyltransferase | ATP + H2O + L-Methionine => S-Adenosyl-L-methionine + Phosphate + Diphosphate | cytosol | 2.5.1.6 | Y7U_RS15265 | -
Homocysteine S-methyltransferase | S-Adenosyl-L-methionine + L-Homocysteine => S-Adenosyl-L-homocysteine + H+ + L-Methionine | cytosol | 2.1.1.10 | Y7U_RS01345 | -
S-adenosylhomocysteine nucleosidase | S-Adenosyl-L-homocysteine + H2O => Adenine + S-Ribosyl-L-homocysteine | cytosol | 3.2.2.9 | Y7U_RS00810 | -
S-ribosylhomocysteine cleavage enzyme | S-Ribosyl-L-homocysteine => 4,5-dihydroxy-2,3-pentanedione + L-Homocysteine | cytosol | 4.4.1.21 | Y7U_RS13965 | -
4,5-dihydroxy-2,3-pentanedione cyclization (spontaneous) | 4,5-dihydroxy-2,3-pentanedione => (2R,4S)-2-methyl-2,4-dihydroxydihydrofuran-3-one | cytosol | - | none (spontaneous) | -
(2R,4S)-2-methyl-2,3,3,4-tetrahydroxytetrahydrofuran synthesis (spontaneous) | H2O + (2R,4S)-2-methyl-2,4-dihydroxydihydrofuran-3-one => (2R,4S)-2-methyl-2,3,3,4-tetrahydroxytetrahydrofuran | cytosol | - | none (spontaneous) | -
4,5-dihydroxy-2,3-pentanedione cyclization (spontaneous) | 4,5-dihydroxy-2,3-pentanedione => H2O + 4-hydroxy-5-methyl-3(2H)-furanone | cytosol | - | none (spontaneous) | -
Homocysteine Methyltransferase | L-Homocysteine + S-Methyl-L-methionine => H+ + 2 L-Methionine | cytosol | 2.1.1.10 | Y7U_RS01345 | -

Genes: Y7U_RS00810, Y7U_RS08500, Y7U_RS15600, Y7U_RS09320, Y7U_RS13480, trxA, Y7U_RS15265, metH, Y7U_RS17910, Y7U_RS21950, Y7U_RS19390, Y7U_RS01345, Y7U_RS17345, Y7U_RS20850, Y7U_RS13965

Subsystem: Methionine Metabolism